Relations of Homo sapiens SPRY4-AS1 in Comparative Toxicogenomics Database, through Pathway Commons

SPRY4-AS1 is affected by rotenone [PMID 29955902].